A KEGG ortholog group

## Pathways
* beta-Lactam resistance (map01501)

## Functional classification
* KEGG Orthology (KO) > Brite Hierarchies > Protein families: signaling and cellular processes > Antimicrobial resistance genes
* Enzymes > 3. Hydrolases > 3.5  Acting on carbon-nitrogen bonds, other than peptide bonds > 3.5.2  In cyclic amides > 3.5.2.6  beta-lactamase
* Antimicrobial resistance genes > Gene variants > beta-Lactamase genes > Class D [MT]
* Antimicrobial resistance: KEGG signatures [br01600.html] > Signature KOs for antimicrobial resistance

Name of this ortholog: beta-lactamase class D OXA-493
KEGG ortholog K22333
Symbol: blaOXA-493
EC: 3.5.2.6

## Cross-references
* COG: COG2602
* GO: 0008800 0008658
